MNXR202713: reaction in the MetaNetX namespace

Reaction: UDP (MNXM1102128) + a globoside GalGb3Cer (d18:1(4E)) (MNXM742409) = UDP-alpha-D-galactose (MNXM1104754) + a globoside Gb3Cer (d18:1(4E)) (MNXM1371196)
Not balanced or not checked.
Compounds:
- UDP (MNXM1102128; chebi:58223), C9H11N2O12P2, charge -3, SMILES O=C1C=CN([C@@H]2O[C@H](COP(=O)([O-])OP(=O)([O-])[O-])[C@@H](O)[C@H]2O)C(=O)N1
- a globoside GalGb3Cer (d18:1(4E)) (MNXM742409; chebi:140745), C43H76NO23*, charge 0, SMILES [*]C(=O)N[C@@H](CO[C@@H]1O[C@H](CO)[C@@H](O[C@@H]2O[C@H](CO)[C@H](O[C@H]3O[C@H](CO)[C@H](O)[C@H](O[C@H]4O[C@H](CO)[C@H](O)[C@H](O)[C@H]4O)[C@H]3O)[C@H](O)[C@H]2O)[C@H](O)[C@H]1O)[C@H](O)/C=C/CCCCCCCCCCCCC
- UDP-alpha-D-galactose (MNXM1104754; chebi:66914), C15H22N2O17P2, charge -2, SMILES O=C1C=CN([C@@H]2O[C@H](COP(=O)([O-])OP(=O)([O-])O[C@H]3O[C@H](CO)[C@H](O)[C@H](O)[C@H]3O)[C@@H](O)[C@H]2O)C(=O)N1
- a globoside Gb3Cer (d18:1(4E)) (MNXM1371196; chebi:18313), C37H66NO18*, charge 0, SMILES [*]C(=O)N[C@@H](CO[C@@H]1O[C@H](CO)[C@@H](O[C@@H]2O[C@H](CO)[C@H](O[C@H]3O[C@H](CO)[C@H](O)[C@H](O)[C@H]3O)[C@H](O)[C@H]2O)[C@H](O)[C@H]1O)[C@H](O)/C=C/CCCCCCCCCCCCC

The same reaction in each source database:
- Rhea 77683: a globoside Gb3Cer (d18:1(4E)) + UDP-alpha-D-galactose = a globoside GalGb3Cer (d18:1(4E)) + UDP + H(+)
